OptFlux repository model iLB1027: Metabolism of other amino acids: Glutathione metabolism
Organism: an organism that the file does not name
1 reaction and 1 gene.
The model file names no subsystems; reactions are grouped by the subsystem or pathway that their identifiers have in BiGG, VMH, KEGG or MetaCyc, so a group may be only a fragment of its pathway.

1. glutathione synthase, EC 6.3.2.3
   gamma-L-Glutamyl-L-cysteine + ATP + Glycine -> H+ + ADP + Phosphate + Glutathione, reduced  (chloroplast)
   Genes: G_303573